Electrical stimulation device
Effects of electrical stimulation on cell activity, cell cycle, cell apoptosis and β-catenin pathway in the injured dorsal root ganglion cell. Ming Hu, et al. Mol Med Rep. 2020 Jun;21(6):2385-2394. PMC7185288, F2

Schematic diagram of electrical stimulation device. (A) Overall device composition. (B) Internal stimulation diagram of electrical stimulation circular culture dish.
